COA in Faecalibacterium prausnitzii
Subsystem of OptFlux repository model iFap484, a genome-scale metabolic model of Faecalibacterium prausnitzii. It holds 8 reactions and 10 genes.

- H+ + NADPH_C21H30N7O17P3 + 2-Dehydropantoate_C6H10O4 -> NADP+_C21H28N7O17P3 + (R)-Pantoate_C6H12O4 in the cytosol. 2-dehydropantoate 2-reductase (EC 1.1.1.169), encoded by FAEPRAA2165_01230 and FAEPRAA2165_02230 and FAEPRAA2165_02356.
- ATP_C10H16N5O13P3 + (R)-Pantothenate_C9H17NO5 -> ADP_C10H15N5O10P2 + H+ + D-4'-Phosphopantothenate_C9H18NO8P in the cytosol. pantothenate kinase (EC 2.7.1.33), encoded by FAEPRAA2165_00316 and FAEPRAA2165_01208.
- L-Cysteine_C3H7NO2S + CTP_C9H16N3O14P3 + D-4'-Phosphopantothenate_C9H18NO8P -> H+ + Diphosphate_H4O7P2 + CMP_C9H14N3O8P + N-((R)-4-Phosphopantothenoyl)-L-cysteine_C12H23N2O9PS in the cytosol. phosphopantothenate-cysteine ligase (EC 6.3.2.5), encoded by FAEPRAA2165_01209.
- H+ + N-((R)-4-Phosphopantothenoyl)-L-cysteine_C12H23N2O9PS -> CO2_CO2 + Pantetheine 4'-phosphate_C11H23N2O7PS in the cytosol. phosphopantothenoylcysteine decarboxylase (EC 4.1.1.36), encoded by FAEPRAA2165_01209.
- ATP_C10H16N5O13P3 + H+ + Pantetheine 4'-phosphate_C11H23N2O7PS -> Diphosphate_H4O7P2 + Dephospho-CoA_C21H35N7O13P2S in the cytosol. pantetheine-phosphate adenylyltransferase (EC 2.7.7.3), encoded by FAEPRAA2165_01577.
- ATP_C10H16N5O13P3 + Dephospho-CoA_C21H35N7O13P2S -> ADP_C10H15N5O10P2 + H+ + Coenzyme A_C21H36N7O16P3S in the cytosol. dephospho-CoA kinase (EC 2.7.1.24), encoded by FAEPRAA2165_01605.
- Coenzyme A_C21H36N7O16P3S + apoprotein [acyl carrier protein]_RHO -> H+ + Adenosine 3',5'-bisphosphate_C10H15N5O10P2 + acyl carrier protein_C11H21N2O7PRS in the cytosol. acyl-carrier protein synthase (EC 2.7.8.7), encoded by FAEPRAA2165_03466.
- ATP_C10H16N5O13P3 + NAD+_C21H27N7O14P2 -> ADP_C10H15N5O10P2 + H+ + NADP+_C21H28N7O17P3 in the cytosol. NAD kinase (EC 2.7.1.23), encoded by FAEPRAA2165_02297.